Pathway: UMP biosynthesis via salvage pathway
Organism: Ruminiclostridium cellulolyticum (strain ATCC 35319 / DSM 5812 / JCM 6584 / H10) (Clostridium cellulolyticum)

Class: Pyrimidine metabolism

Sub-pathway: UMP from uracil
Step 1 of 1: Uracil phosphoribosyltransferase, gene upp (Ccel_0260), UniProt B8I567, EC 2.4.2.9
  UMP + diphosphate = 5-phospho-alpha-D-ribose 1-diphosphate + uracil [RHEA:13017]
  Cofactors: Mg(2+)
  Regulation: Allosterically activated by GTP.
  Evidence for the pathway: by sequence model
